Pathway figure: Regulation of Toll-like Receptor Signaling by the SF3a mRNA Splicing Complex
Paper: Regulation of Toll-like Receptor Signaling by the SF3a mRNA Splicing Complex. Brian P. O’Connor, et al. PLoS Genet. 2015 Feb;11(2):e1004932. PMC4450051, Figure 1

Caption: The schematic depicts our experimental approach for investigating the effect of SF3a1 inhibition on mRNA splicing and innate immunity. Mouse RAW264.7 cells were treated with either SF3a1 siRNA or control siRNA and subsequently exposed (or not) to LPS. These mRNA samples were then subjected to poly-A mRNA sequencing (A). The sequence data were then analyzed using MISO (B) to determine the global effects of SF3a1 on alternative pre-mRNA splicing and to investigate intron sequences that mediated these alternative splicing effects (C). The sequence data also were analyzed using DESeq, DEXSeq, and Cuffdiff to identify genes and isoforms whose expression was regulated by SF3a1 (B). This gene- and isoform-level analysis was in turn used for pathway analysis (D) and to identify specific TLR signaling pathway genes that mediate the effects of SF3a on innate immunity (E).
